Category: Enterochromaffin cells
Organism: Homo sapiens
Source: PanglaoDB, cell type

Members (12):
1. ADGRG4, ADM, AFP, CRH, FGF1, GJB1, LMX1A, PIEZO2, REG4, SLC18A1, TPH1, TRPA1